BioModels MODEL2021747594: Ma2007_HumanMetabol_wEnergy (part 4 of 13)

Publication: PMID 17882155

- one carbon unit: symbol CE5049
- 2-methylglutaconic acid: symbol CE5068
- 21-hydroxyallopregnanolone: symbol CE5072
- 1alpha-hydroxy-23-carboxy-24,25,26,27-tetranorvitamin D3: symbol CE5079
- N-acetyl-L-cystathionine: symbol CE5082
- 1-phosphatidyl-myo-inositol 5-phosphate: symbol CE5101
- trans-2-cis,cis,cis-8,11,14-eicosatetraenoyl-CoA: symbol CE5114
- trans-3-cis-5,8,11,14-eicosapentaenoyl-CoA: symbol CE5115
- trans-3-cis-8,11,14-eicosatetraenoyl-CoA: symbol CE5116
- (3E,5Z,8Z)-tetradecatrienoyl-CoA: symbol CE5117
- trans-2-cis,cis-4,8-tetradecatrienoyl-CoA: symbol CE5118
- trans-3-cis-8-tetradecadienoyl-CoA: symbol CE5119
- trans-2-cis-8-tetradecadienoyl-CoA: symbol CE5120
- trans-3-decenoyl-CoA: symbol CE5121
- 3(S)-phytanoyl-CoA: symbol CE5122
- 3(S)-2-hydroxyphytanoyl-CoA: symbol CE5123
- 2(S)-pristanal: symbol CE5124
- (2S)-pristanoyl-CoA: symbol CE5125
- (2R)-pristanoyl-CoA: symbol CE5126
- 2(R)-pristanal: symbol CE5127
- 1-phosphatidyl-myo-inositol 3,5-bisphosphate: symbol CE5132
- 3alpha,7alpha-dihydroxy-5beta-cholestan-27-al: symbol CE5133
- 12-oxo-20-hydroxy-leukotriene B4: symbol CE5138
- 12-oxo-20-dihydroxy-leukotriene B4: symbol CE5139
- 12-oxo-20-trihydroxy-leukotriene B4: symbol CE5140
- 12,20-dioxo-leukotriene B4: symbol CE5141
- 3-oxo-11-cis-eicosenoyl-CoA: symbol CE5144
- 3(S)-hydroxy-11-cis-eicosenoyl-CoA: symbol CE5148
- trans,cis-2,11-eicosadienoyl-CoA: symbol CE5150
- 11-cis-eicosenoyl-CoA: symbol CE5151
- 3-oxo-13cis-docosenoyl-CoA: symbol CE5152
- 3(S)-hydroxy-13cis-docosenoyl-CoA: symbol CE5153
- trans,cis-2,13-docosadienoyl-CoA: symbol CE5154
- cis-13-docosenoyl-CoA: symbol CE5155
- 3-oxo-cis-15-tetracosaenoyl-CoA: symbol CE5156
- 3(S)-hydroxy-cis-15-tetracosaenoyl-CoA: symbol CE5157
- trans,cis-2,15-tetracosadienoyl-CoA: symbol CE5158
- cis-15-tetracosenoyl-CoA: symbol CE5159
- 3-oxo-cis-9-octadecenoyl-CoA: symbol CE5160
- 3(S)-hydroxy-cis-9-octadecenoyl-CoA: symbol CE5161
- trans,cis-2,9-octadecadienoyl-CoA: symbol CE5162
- 25(R)-trihydroxycoprostanoyl-CoA: symbol CE5165
- 25(S)-trihydroxycoprostanoyl-CoA: symbol CE5166
- 24(R),25(R)-varanoyl-CoA: symbol CE5168
- 24-oxo-25(R)-trihydroxycoprostanoyl-CoA: symbol CE5169
- 5-oxo-6-trans-leukotriene B4: symbol CE5178
- 6,7-dihydro-5-oxo-leukotriene B4: symbol CE5179
- NAD(P)+: symbol CE5206
- O2'-4a-cyclic-tetrahydrobiopterin: symbol CE5236
- 2-hydroxy-17beta-estradiol-4-S-glutathione: symbol CE5239
- 2-hydroxyestrone-4-S-glutathione: symbol CE5240
- 2-hydroxy-17beta-estradiol-1-S-glutathione: symbol CE5241
- 2-hydroxyestrone-1-S-glutathione: symbol CE5242
- 4-hydroxy-17beta-estradiol-2-S-glutathione: symbol CE5243
- 4-hydroxyestrone-2-S-glutathione: symbol CE5244
- 2-hydroxy-17beta-estradiol sulfate: symbol CE5245
- 4-hydroxy-17beta-estradiol sulfate: symbol CE5246
- 2-hydroxyestrone sulfate: symbol CE5247
- 4-hydroxyestrone sulfate: symbol CE5248
- 17beta-estradiol-3,4-quinone: symbol CE5249
- 17beta-estradiol-2,3-quinone: symbol CE5250
- estrone-3,4-quinone: symbol CE5251
- estrone-2,3-quinone: symbol CE5252
- 17beta-estradiol-3,4-semiquinone: symbol CE5253
- 17beta-estradiol-2,3-semiquinone: symbol CE5254
- estrone-3,4-semiquinone: symbol CE5255
- estrone-2,3-semiquinone: symbol CE5256
- 3,4-dihydro-1,4-benzothiazine-3-carboxylate: symbol CE5272
- 3,5-dihydroxy-3,4-dihydro-1,4-benzothiazine: symbol CE5274
- dopamine o-quinone: symbol CE5276
- aminochrome o-semiquinone: symbol CE5277
- dopachrome o-semiquinone: symbol CE5278
- 15-deoxy-PGD2: symbol CE5304
- 3(S),6(R)-dihydroxy-tetradec-8Z-enoate: symbol CE5305
- 3(S),8(R)-dihydroxy-6E,10Z-hexadecadienoate: symbol CE5306
- 3-oxo-10(R)-hydroxy-octadeca-6E,8E,12Z-trienoate: symbol CE5307
- 3-oxo-6(R)-hydroxy-tetradec-8-cis-enoate: symbol CE5308
- 3-oxo-8(R)-hydroxy-hexadeca-6E,10Z-dienoate: symbol CE5309
- 4(R)-hydroxy-dodec-6Z-enoate: symbol CE5310
- 6(R)-hydroxy-tetradeca-2E,4E,8Z-trienoate: symbol CE5311
- 6(R)-hydroxy-tetradeca-2E,8Z-dienoate: symbol CE5312
- 6(R)-hydroxy-tetradeca-4E,8Z-dienoate: symbol CE5313
- 8(R)-hydroxy-hexadeca-2E,4E,6E,10Z-tetraenoate: symbol CE5314
- 8(R)-hydroxy-hexadeca-2E,6E,10Z-trienoate: symbol CE5315
- 8(R)-hydroxy-hexadeca-4E,6E,10Z-trienoate: symbol CE5316
- 3(S),6(S)-dihydroxy-tetradec-8Z-enoate: symbol CE5317
- 3(S),8(S)-dihydroxy-6E,10Z-hexadecadienoate: symbol CE5318
- 3-oxo-10(S)-hydroxy-octadeca-6E,8E,12Z-trienoate: symbol CE5319
- 3-oxo-6(S)-hydroxy-tetradec-8Z-enoate: symbol CE5320
- 3-oxo-8(S)-hydroxy-hexadeca-6E,10Z-dienoate: symbol CE5321
- 4(S)-hydroxy-dodec-6Z-enoate: symbol CE5322
- 6(S)-hydroxy-tetradeca-2E,4E,8Z-trienoate: symbol CE5323
- 6(S)-hydroxy-tetradeca-2E,8Z-dienoate: symbol CE5324
- 6(S)-hydroxy-tetradeca-4E,8Z-dienoate: symbol CE5325
- 8(S)-hydroxy-hexadeca-2E,4E,6E,10Z-tetraenoate: symbol CE5326
- 8(S)-hydroxy-hexadeca-2E,6E,10Z-trienoate: symbol CE5327
- 8(S)-hydroxy-hexadeca-4E,6E-10Z-trienoate: symbol CE5328
- 3(S),12(S)-dihydroxy-5-oxo-eicosa-8E,10E,14Z-trienoyl-CoA: symbol CE5329
- 3,5-dioxo-12(S)-hydroxy-eicosa-8E,10E,14Z-trienoyl-CoA: symbol CE5331
- ganglioside GD1c: symbol CE5333
- 3-oxo-10(S)-hydroxy-octadeca-6E,8E,12Z-trienoyl-CoA: symbol CE5337
- ganglioside GT1c: symbol CE5338
- ganglioside GT2: symbol CE5339
- ganglioside GT3: symbol CE5340
- 5-oxo-12(S)-hydroxy-eicosa-2E,8E,10E,14Z-tetraenoyl-CoA: symbol CE5341
- 5-oxo-12(S)-hydroxy-eicosa-8E,10E,14Z-trienoyl-CoA: symbol CE5342
- 6,7-dihydro-5-oxo-12-epi-LTB4: symbol CE5343
- 3(S),12(R)-dihydroxy-5-oxo-eicosa-8E,10E,14Z-trienoyl-CoA: symbol CE5344
- 3,5-dioxo-12(R)-hydroxy-eicosa-8E,10E,14Z-trienoyl-CoA: symbol CE5345
- 3-oxo-10(R)-hydroxy-octadeca-6E,8E,12Z-trienoyl-CoA: symbol CE5346
- 5-oxo-12(R)-hydroxy-eicosa-2E,8E,10E,14Z-tetraenoyl-CoA: symbol CE5347
- 5-oxo-12(R)-hydroxy-eicosa-8E,10E,14Z-trienoyl-CoA: symbol CE5348
- 5-oxo-6E-12-epi-LTB4: symbol CE5349
- 6,7-dihydro-12-epi-LTB4: symbol CE5350
- 6,7-dihydro-leukotriene B4: symbol CE5352
- alpha-hydroxyisocaproic acid: symbol CE5456
- 12-oxo-20-carboxy-leukotriene B4: symbol CE5525
- 13-oxy radical-octadecadienoate: symbol CE5526
- 12,13-epoxylinoleic acid radical: symbol CE5527
- 12,13-epoxy-9-alkoxy-10E-octadecenoate: symbol CE5528
- glucosaminylphosphatidylinositol: symbol CE5529
- 7alpha,27-dihydroxycholesterol: symbol CE5530
- 12-oxo-c-LTB3: symbol CE5531
- 9,11-cycloperoxy-15-hydroperoxy-5Z,13E-eicosadienoate: symbol CE5533
- 9,11-cycloperoxy-5-hydroperoxy-6E,14Z-eicosadienoate: symbol CE5534
- 9-peroxy-5Z,7E,11Z,14Z-eicosatetraenoate: symbol CE5535
- adrenochrome: symbol CE5536
- 11-peroxy-5Z,8Z,12E,14Z-eicosatetraenoate: symbol CE5537
- noradrenochrome: symbol CE5538
- adrenochrome o-semiquinone: symbol CE5541
- noradrenochrome o-semiquinone: symbol CE5542
- 5-S-glutathionyl-dopachrome hydroquinone: symbol CE5544
- 5-S-glutathionyl-aminochrome reduced: symbol CE5545
- 5-S-glutathionyl-adrenochrome hydroquinone: symbol CE5546
- 5-S-glutathionyl-noradrenochrome hydroquinone: symbol CE5547
- sulfolithocholate: symbol CE5558
- sulfolithocholyglycine: symbol CE5559
- glycolithocholate: symbol CE5560
- 9-cis-retinal: symbol CE5575
- dehydrospermidine: symbol CE5586
- deoxyhypusine: symbol CE5588
- 13-cis-retinal: symbol CE5589
- 13-cis-retinol: symbol CE5590
- 4-OH-13-cis-retinal: symbol CE5591
- 4-OH-9-cis-retinal: symbol CE5592
- 4-OH-retinal: symbol CE5593
- 9,13-cis-retinoate: symbol CE5594
- IsoGlobotriasyl ceramide: symbol CE5614
- isoglobotetraosyl ceramide: symbol CE5618
- isoglobopentaosyl ceramide: symbol CE5620
- ganglioside GD1alpha: symbol CE5622
- ganglioside GT1aalpha: symbol CE5623
- ganglioside GQ1balpha: symbol CE5624
- salsolinol 1-carboxylate: symbol CE5626
- salsoline-1-carboxylate: symbol CE5627
- 1,2-dehydrosalsolinol: symbol CE5629
- peroxynitrite: symbol CE5643
- N-acetylglucosaminylphosphatidylinositol: symbol CE5645
- acylglucosaminylphosphatidylinositol: symbol CE5646
- alpha-mannose-glucosaminyl-acyl-phosphatidylinositol: symbol CE5647
- ethanolaminephosphate-2-mannosealpha1-4glucosaminyl-acyl-phosphatidylinositol: symbol CE5648
- mannosealpha1-6(ethanolaminephosphate-2)mannosealpha1-4(acyl)glucosaminylphosphatidylinositol: symbol CE5649
- mannosealpha1-2mannosealpha1-6(ethanolaminephosphate-2)mannosealpha1-4glucosaminyl-acyl-phosphatidylinositol: symbol CE5650
- 4-oxoretinal: symbol CE5651
- 4-oxo-9-cis-retinal: symbol CE5652
- 4-oxo-9-cis-retinoate: symbol CE5653
- 4-oxo-13-cis-retinoate: symbol CE5654
- 13'-hydroxy-gama-tocopherol: symbol CE5655
- lipoyl-AMP: symbol CE5656
- 15-oxo-lipoxin A4: symbol CE5661
- 13,14-dihydro-15-oxo-lipoxin A4: symbol CE5662
- 13,14-dihydro- lipoxin A4: symbol CE5663
- leukoaminochrome: symbol CE5665
- 1,4-benzothiazine-o-quinonimine: symbol CE5698
- 12-hydroperoxyeicosatetraenoate glyceryl ester: symbol CE5700
- N-arachidonoylphosphatidylethanolamine: symbol CE5702
- 12(S)-hydroxyarachidonylethanolamide: symbol CE5703
- 15(S)-hydroxyarachidonylethanolamide: symbol CE5704
- 8-hydroxyeicosatetraenoate: symbol CE5705
- 11-hydroxyeicosatetraenoate glyceryl ester: symbol CE5707
- 15-oxo-Prostaglandin E2 glyceryl ester: symbol CE5708
- 11'-carboxy-gama-chromanol: symbol CE5718
- 9'-carboxy-gama-chromanol: symbol CE5719
- 7'-carboxy-gama-chromanol: symbol CE5721
- 5'-carboxy-gama-chromanol: symbol CE5723
- 15-oxo-Prostaglandin E2 ethanolamide: symbol CE5724
- Prostaglandin PGE2 1-glyceryl ester: symbol CE5726
- Prostaglandin PGE2 3-glyceryl ester: symbol CE5727
- Prostaglandin PGB2 glyceryl ester: symbol CE5730
- ganglioside GA2 II3-sulfate: symbol CE5738
- ganglioside GA2 II3,III3-bis-sulfate: symbol CE5739
- ganglioside GA2 III3-sulfate: symbol CE5740
- GalNAc-GM1: symbol CE5741
- N-retinylidene-N-retinylethanolamine: symbol CE5747
- iso-A2E(13-cis): symbol CE5752
- iso-A2E(11-cis): symbol CE5753
- iso-A2E(9-cis): symbol CE5754
- iso-A2E(9,13-di-cis): symbol CE5755
- 9-cis-retinoyl-beta-D-glucuronide: symbol CE5756
- 4-oxo-9-cis-retinoyl-beta-glucuronide: symbol CE5757
- iso-A2E(9'-cis): symbol CE5775
- iso-A2E(11'-cis): symbol CE5776
- neuromedin C: symbol CE5781
- somatostatin: symbol CE5782
- Somatostatin fragment 3-14: symbol CE5783
- kinetensin: symbol CE5786
- kinetensin 1-3: symbol CE5787
- kinetensin 1-7: symbol CE5788
- kinetensin 1-8: symbol CE5789
- kinetensin 4-7: symbol CE5790
- kinetensin 4-8: symbol CE5791
- neuromedin B: symbol CE5794
- neuromedin B (1-3): symbol CE5795
- neuromedin B (4-10): symbol CE5796
- neuromedin N: symbol CE5797
- neuromedin N (1-4): symbol CE5798
- glycinamide: symbol CE5799
- oxytocin 1-8: symbol CE5800
- ganglioside GP1calpha: symbol CE5806
- 20-hydroxy-5S-HETE: symbol CE5815
- neuromedin C 1-8: symbol CE5818
- histidyl-prolinamide: symbol CE5820
- gonadotropin releasing hormone 1-5: symbol CE5821
- glycyl-leucyl-arginyl-prolyl-glycinamide: symbol CE5822
- arginine vasopressin 1-8: symbol CE5823
- 3-methylthiopropionyl-CoA: symbol CE5824
- leucyl-methioninamide: symbol CE5827
- 5,9,11-trihydroxyprosta-6E,14Z-dien-1-oate: symbol CE5828
- 5-HT-moduline: symbol CE5829
- 8alpha-hydroxytocopherone: symbol CE5835
- 7,8-epoxy-8alpha-hydroperoxytocopherone: symbol CE5837
- 5,6-epoxy-alpha-tocopheryl quinone: symbol CE5838
- 4alpha,5-epoxy-8alpha-hydroperoxytocopherone: symbol CE5839
- 2,3-epoxy-alpha-tocopheryl quinone: symbol CE5840
- peroxyl radical: symbol CE5841
- 13'-hydroxy-alpha-tocopherol: symbol CE5842
- 13'-carboxy-alpha-tocopherol: symbol CE5843
- 7'-carboxy-alpha-chromanol: symbol CE5844
- 5'-carboxy-alpha-chromanol: symbol CE5845
- 11'-carboxy-gama-tocotrienol: symbol CE5846
- 9'-carboxy-gama-tocotrienol: symbol CE5847
- 7'-carboxy-gama-tocotrienol: symbol CE5848
- 7'-carboxy-alpha-tocotrienol: symbol CE5849
- 11'-carboxy-alpha-tocotrienol: symbol CE5850
- 9'-carboxy-alpha-tocotrienol: symbol CE5851
- alpha-CEHC-glucuronide: symbol CE5853
- gama-CEHC-glucuronide: symbol CE5854
- 11'-carboxy-alpha-chromanol: symbol CE5855
- 9'-carboxy-alpha-chromanol: symbol CE5856
- 5-sulfatoxy-N-acetylserotonin: symbol CE5859
- N-acetyl-5-methoxykynuramine: symbol CE5860
- L-leucyl-L-serine: symbol CE5865
- L-alanyl-L-leucine: symbol CE5866
- N-acetyl-seryl-aspartyl-lysyl-proline: symbol CE5867
- N-acetyl-seryl-aspartate: symbol CE5868
- lysyl-proline: symbol CE5869
- 2-methylglutaconyl-CoA: symbol CE5875
- 2beta-hydroxyprogesterone: symbol CE5888
- dermatan sulfate N-acetyl-D-galactosamine: symbol CE5895
- heparan sulfate N-acetyl-D-galactosamine: symbol CE5896
- keratan sulfate N-acetyl-D-galactosamine: symbol CE5897
- pentyl radical: symbol CE5898
- hydroxyl radical: symbol CE5899
- dermatan sulfate N-acetyl-D-galactosamine-4-sulfaten: symbol CE5900
- chondroitin N-acetyl-D-galactosamine-6-sulfaten: symbol CE5901
- heparan sulfate N-acetyl-D-galactosamine-6-sulfaten: symbol CE5902
- keratan sulfate N-acetyl-D-galactosamine-6-sulfaten: symbol CE5903
- Cytochrome c (FeIII): symbol CE5918
- Cytochrome c (FeIV)-oxo: symbol CE5919
- 13-oxo-9Z,11E-tridecadienoate: symbol CE5920
- octanoate radical: symbol CE5921
- 12,13-epoxy-9-hydroperoxy-10E-octadecenoate: symbol CE5922
- 9,11,15-trihydroxyprosta-5Z,13E-dien-1-oate: symbol CE5924
- 12-peroxy-5Z,8Z,10E,14Z-eicosatetraenoate: symbol CE5925
- 11,15-cyclo-12,14-cycloperoxy-8-hydroperoxy-5Z,9E-eicosadienoic: symbol CE5926
- 8-peroxy-5Z,9E,11Z,14Z-eicosatetraenoate: symbol CE5928
- 11,15-cyclo-8,12,14-trihydroxy-(5Z,9E)-eicosadienoic acid: symbol CE5929
- 5,9-cyclo-6,8-cycloperoxy-12-hydroperoxy-(10E,14Z)-eicosadienoic acid: symbol CE5930
- 5,9-cyclo-6,8,12-trihydroxy-(10E,14Z)-eicosadienoic acid: symbol CE5931
- 13,14-epoxy-retinol: symbol CE5932
- 3(R)-hydroxy-pristanoyl-CoA: symbol CE5934
- (2S,6R,10R)-trimethyl-hendecanoyl-CoA: symbol CE5935
- (2R,6R,10R)-trimethyl-hendecanoyl-CoA: symbol CE5936
- (4R,8R,12R)-trimethyl-2E-tridecenoyl-CoA: symbol CE5938
- 3-oxo-(4R,8R,12R)-trimethyl-tridecanoyl-CoA: symbol CE5939
- 3(R)-hydroxy-(4R,8R,12R)-trimethyl-tridecanoyl-CoA: symbol CE5940
- (2S,6R,10R)-trimethyl-2E-hendecenoyl-CoA: symbol CE5941
- 3-oxo-(2S,6R,10R)-trimethyl-hendecanoyl-CoA: symbol CE5942
- 3(R)-hydroxy-(2S,6R,10)-trimethyl-hendecanoyl-CoA: symbol CE5943
- 10,11-dihydro-12-oxo-LTB4: symbol CE5944
- 10,11-dihydro-20-dihydroxy-LTB4: symbol CE5945
- 10,11-dihydro-20-trihydroxy-leukotriene B4: symbol CE5946
- 20-COOH-10,11-dihydro-LTB4: symbol CE5947
- trans,trans,cis-geranyl-geranyl-PP: symbol CE5956
- dehydrodolichyl-P: symbol CE5963
- EtNP-Man-Man-(EtNP)Man-GlcN-acyl-PI: symbol CE5964
- EtNP-Man-(EtNP)Man-(EtNP)Man-GlcN-acyl-PI: symbol CE5965
- 3-oxo-5(S),12(R)-dihydroxy-eicosa-8-trans-6,14-cis-trienoyl-CoA: symbol CE5966
- 3(S),10(R)-OH-octadeca-6-trans-4,12-cis-trienoyl-CoA: symbol CE5967
- 3(S),10(R)-OH-octadeca-6-trans-4,12-cis-trienoate: symbol CE5968
- 10,11-dihydro-LTB4-CoA: symbol CE5969
- 5(S),12(R)-dihydroxy-eicosa-2,8-trans-6,14-cis-tetraenoyl-CoA: symbol CE5970
- 3(S),5(S),12(R)-trihydroxy-eicosa-8-trans-6,14-cis-trienoyl-CoA: symbol CE5971
- 12-oxo-10,11-dihydro-20-COOH-LTB4: symbol CE5976
- melatonin radical: symbol CE5982
- L-threose: symbol CE5985
- 5-nitro-gama-tocopherol: symbol CE5986
- 20-oxo-leukotriene E4: symbol CE5994
- 20-COOH-leukotriene E4: symbol CE5995
- nitrosoperoxycarbonate: symbol CE6000
- 24,25,26,27-tetranor-1alpha,23-dihydroxyvitamin D3: symbol CE6026
- 24,25,26,27-tetranor-23-oxo-hydroxyvitamin D3: symbol CE6027
- 11-desoxycorticosterone sulfate: symbol CE6029
- androsterone sulfate: symbol CE6031
- 5alpha-dihydrotestosterone sulfate: symbol CE6032
- L-dopa 3-O-sulfate: symbol CE6034
- bile alcohol: symbol CE6162
- bile alcohol glucuronide: symbol CE6164
- 20-CoA-20-oxo-leukotriene B4: symbol CE6182
- 18,20-dioxo-20-CoA-leukotriene B4: symbol CE6183
- 18-CoA-18-oxo-dinorleukotriene B4: symbol CE6184
- omega-carboxy-trinor-leukotriene B4: symbol CE6185
- 18E-20-oxo-20-CoA-LTB4: symbol CE6186
- 20-CoA-20-oxo-18R-hydroxyleucotriene B4: symbol CE6187
- CoA-omega-COOH-dinor-LTE4: symbol CE6188
- CoA-20-COOH-18-oxo-LTE4: symbol CE6189
- CoA-20-COOH-LTE4: symbol CE6190
- 18E-20-oxo-20-CoA-LTE4: symbol CE6191
- 18(R)-hydroxy-20-oxo-20-CoA-LTE4: symbol CE6192
- 18-carboxy-dinor-LTE4: symbol CE6193
- norepinephrine sulfate: symbol CE6194
- CoA-omega-COOH-tetranor-LTE3: symbol CE6195
- epinephrine sulfate: symbol CE6196
- omega-COOH-tetranor-LTE3: symbol CE6197
- 16,18-oxo-18-CoA-dinor-LTE4: symbol CE6198
- 3-methoxy-4-hydroxymandelate sulfate: symbol CE6202
- 3-methoxytyramine sulfate: symbol CE6203
- CoA-18-COOH-16E-dinor-LTE5: symbol CE6204
- 5-methoxytryptophol: symbol CE6205
- gama-tocopheryl quinone: symbol CE6219
- 1-lyso-2-alkyl-phosphatidylcholine: symbol CE6221
- 16E-18-oxo-18-CoA-dinor-LTE4: symbol CE6225
- 16(S)-hydroxy-18-oxo-18-CoA-LTE4: symbol CE6226
- CoA-18-COOH-15E-dinor-LTE4: symbol CE6227
- 13E-tetranor-16-oxo-16-CoA-LTE4: symbol CE6228
- 13E-tetranor-16-carboxy-LTE4: symbol CE6229
- 15-hydroperoxyeicosa-8Z,11Z,13E-trienoate: symbol CE6230
- prostaglandin G1: symbol CE6232
- prostaglandin H1: symbol CE6234
- S-(PGA2)-glutathione: symbol CE6235
- S-(9-hydroxy-PGA2)-glutathione: symbol CE6236
- S-(9-hydroxy-PGA1)-glutathione: symbol CE6238
- 9-deoxy-delta12-PGD2: symbol CE6240
- S-(9-deoxy-delta12-PGD2)-glutathione: symbol CE6241
- S-(PGJ2)-glutathione: symbol CE6242
- S-(9-deoxy-delta9,12-PGD2)-glutathione: symbol CE6243
- S-(11-hydroxy-9-deoxy-delta12-PGD2)-glutathione: symbol CE6244
- S-(11-OH-9-deoxy-delta9,12-PGD2)-glutathione: symbol CE6245
- 5,12-DiHETE: symbol CE6246
- 5,12,20-TriHETE: symbol CE6247
- 20-OH-hepoxilin A3: symbol CE6248
- hepoxilin A3-C: symbol CE6250
- 12,20-DiHETE: symbol CE6251
- urate radical: symbol CE6252
- 1,4-benzothiazinyl-alanine: symbol CE6259
- alcohol acceptor of glucuronate: symbol CE6272
- beta-D-glucuronoside-acceptor: symbol CE6273
- N,N-dimethyldopaminequinone: symbol CE6316
- N,N-dimethylindoliumolate: symbol CE6317
- 1-acyl-2-lyso-phosphatidylcholine: symbol CE6321
- 1-alkyl-2-acyl-sn-glycerol: symbol CE6326
- 1-alkyl (or alkenyl)-2-acyl-sn-glycero-3-phosphocholine: symbol CE6330
- 1-O-1'-alkenyl-2-acyl-phosphatidylethanolamine: symbol CE6364
- alkylacylglycerophosphoethanolamine: symbol CE6365
- 3,5-diiodo-L-thyronine: symbol CE6369
- 11-HpODE: symbol CE6415
- gama-L-glutamyl-dipeptide: symbol CE6417
- 8-peroxy-docosahexaenoate: symbol CE6420
- 11-peroxy-docosahexaenoate: symbol CE6423
- 7-peroxy-docosahexaenoate: symbol CE6426
- 14-peroxy-docosahexaenoate: symbol CE6429
- 10-peroxy-docosahexaenoate: symbol CE6432
- 17-peroxy-docosahexaenoate: symbol CE6435
- 16-peroxy-docosahexaenoate: symbol CE6438
- 14-peroxy-docosahexaenoate: symbol CE6441
- 4-hydroperoxy-H4-neuroprostane: symbol CE6444
- 7-hydroperoxy-H4-neuroprostane: symbol CE6445
- 11-hydroperoxy-H4-neuroprostane: symbol CE6446
- 10-hydroperoxy-H4-neuroprostane: symbol CE6447
- 14-hydroperoxy-H4-neuroprostane: symbol CE6448
- 13-hydroperoxy-H4-neuroprostane: symbol CE6449
- 17-hydroperoxy-H4-neuroprostane: symbol CE6450
- 20-hydroperoxy-H4-neuroprostane: symbol CE6451
- 4-hydroxy-E4-neuroprostane: symbol CE6452
- 4-hydroxy-D4-neuroprostane: symbol CE6453
- 7-hydroxy-E4-neuroprostane: symbol CE6454
- 7-hydroxy-D4-neuroprostane: symbol CE6455
- 11-hydroxy-E4-neuroprostane: symbol CE6456
- 11-hydroxy-D4-neuroprostane: symbol CE6457
- 10-hydroxy-E4-neuroprostane: symbol CE6458
- 10-hydroxy-D4-neuroprostane: symbol CE6459
- 14-hydroxy-E4-neuroprostane: symbol CE6460
- 14-hydroxy-D4-neuroprostane: symbol CE6461
- 13-hydroxy-E4-neuroprostane: symbol CE6462
- 13-hydroxy-D4-neuroprostane: symbol CE6463
- 17-hydroxy-E4-neuroprostane: symbol CE6464
- 17-hydroxy-D4-neuroprostane: symbol CE6465
- 20-hydroxy-E4-neuroprostane: symbol CE6466
- 20-hydroxy-D4-neuroprostane: symbol CE6467
- 5-oxo-(7E,9E,11Z,14Z)-eicosatetraenoate: symbol CE6473
- 5,6-DiHETE: symbol CE6474
- alkylglycerol: symbol CE6488
- alkyldiacylglycerol: symbol CE6492
- 2-lyso-phosphatidylethanolamine: symbol CE6493
- fatty aldehyde: symbol CE6495
- 1-O-alk-1'-enyl-2-lyso-phosphatidylethanolamine: symbol CE6498
- alk-1-enyl-glycerol: symbol CE6499
- alk-1-enyl-2-lyso-glycerophosphate: symbol CE6501
- 9,10-12,13-diepoxy-octadecanoate: symbol CE6502
- alk-1-enyl-acylglycerol: symbol CE6503
- 1-hydroperoxy-8-carboxyoctyl 3,4-epoxynon-(2E)-enyl ether: symbol CE6504
- 3,4-epoxynonanal: symbol CE6506
- 5-hydroperoxy-EPA: symbol CE6508
- 5,6-epoxy-(8Z,11Z,14Z)-eicosatrienoic acid: symbol CE6509
- 8,9-epoxy-(5Z,11Z,14Z)-eicosatrienoic acid: symbol CE6510
- 5,6-dihydro-7-biopterin: symbol CE6511
- ganglioside GP1c: symbol CE6559
- ganglioside GM4: symbol CE6569
- 9-cis-beta-carotene: symbol CE6579
- APE: symbol CE6583
- A2PE: symbol CE6584
- A2PE-H2: symbol CE6585
- gama-tocopheroxyl radical: symbol CE7047
- 12-oxo-(5Z,8Z,10E)-heptadecatrienoic acid: symbol CE7054
- acylethanolamide: symbol CE7059
- 13'-carboxy-gama-tocotrienol: symbol CE7072
- 13'-dihydroxy-gama-tocotrienol: symbol CE7073
- 13'-hydroxy-gama-tocotrienol: symbol CE7074
- plasmanylethanolamine: symbol CE7077
- 1-acyl-2-lyso-phosphatidylserine: symbol CE7078
- leukotriene A5: symbol CE7079
- 15(S)-hydroperoxy-EPE: symbol CE7080
- 15(R)-HEPE: symbol CE7081
- 15(S)-HEPE: symbol CE7082
- leukotriene B5: symbol CE7083
- 5,12-dihydroxy-6E-LTB5: symbol CE7084
- 5-HEPE: symbol CE7085
- leukotriene C5: symbol CE7086
- leukotriene D5: symbol CE7087
- PGH3: symbol CE7088
- 11R-HEPE: symbol CE7089
- 18R-HEPE: symbol CE7090
- 15(R)-hydroperoxy-EPE: symbol CE7091
- 15-oxo-PGE1: symbol CE7092
- 13,14-dihydro-15-oxo-PGE1: symbol CE7093
- 13,14-dihydro-PGE1: symbol CE7094
- 5,15-DiHETE: symbol CE7096
- 5-oxo-12(S)-hydroxy-eicosa-6E,8Z,10E,14Z-tetraenoate: symbol CE7097
- 1-alkyl-2-acyl-sn-glycero-3-phosphocholine: symbol CE7098
- 8alpha-hydroxy-gama-tocopherone: symbol CE7101
- acid acceptor of glucuronate: symbol CE7103
- 11-dehydro-15-keto-TXB2: symbol CE7105
- 11-dehydro-13,14-dihydro-15-oxo-TXB2: symbol CE7106
- 11-dehydro-2,3-dinor-TXB2: symbol CE7107
- 5(S),6(S)-epoxy-15(R)-HEPE: symbol CE7109
- 5,6-epoxy,18R-HEPE: symbol CE7110
- 5-oxo-EPE: symbol CE7111
- 15-epi-lipoxin A5: symbol CE7112
- 15-epi-lipoxin B5: symbol CE7113
- 5,12,18R-TriHEPE: symbol CE7114
- 20-hydroxy-leukotriene B5: symbol CE7115
- alpha-tocotrienoxyl radical: symbol CE7122
- 13'-hydroxy-alpha-tocotrienol: symbol CE7144
- 13'-carboxy-alpha-tocotrienol: symbol CE7145
- 14,15-DiHETE: symbol CE7172
- cis-urocanate: symbol CE7217
- S-[2-carboxy-1-(1H-imidazol-4-yl)ethyl]-3-thiolactate: symbol CE7218
- S-[2-carboxy-1-(1H-imidazol-4-yl)ethyl]glutathione: symbol CE7220
- 12-HETrE: symbol CE7221
- 13-HETE: symbol CE7228
- 7-HETE: symbol CE7231
- 10-HETE: symbol CE7234
- 16-HETE: symbol CE7242
- 18-HETE: symbol CE7243
- 17-HETE: symbol CE7244
- IdoAbeta-1-3GalNAcbeta-1-4GlcAbeta-1-3Galbeta-1-3Galbeta-1-4Xylbeta-1-Ser-peptide: symbol CN0001
- GalNAcbeta-1-4IdoAbeta-1-3GalNAcbeta-1-4GlcAbeta-1-3Galbeta-1-3Galbeta-1-4Xylbeta-1-Ser-peptide: symbol CN0002
- GlcAbeta-1-3GalNAcbeta-1-4IdoAbeta-1-3GalNAcbeta-1-4GlcAbeta-1-3Galbeta-1-3Galbeta-1-4Xylbeta-1-Ser-peptide: symbol CN0003
- IdoAbeta-1-3GalNAcbeta-1-4IdoAbeta-1-3GalNAcbeta-1-4GlcAbeta-1-3Galbeta-1-3Galbeta-1-4Xylbeta-1-Ser-peptide: symbol CN0004
- Chondroitin sulfate C: symbol CN0005
- Chondroitin sulfate D: symbol CN0006
- Chondroitin sulfate E: symbol CN0007
- pheomelanin: symbol CN0008
- Benzo[a]pyrene-2,3-diol: symbol CN0009
- Benzo[a]pyrene-4,5-diol: symbol CN0010
- Benzo[a]pyrene-9,10-diol: symbol CN0011
- Benzo[a]pyrene-2,3-oxide: symbol CN0012
- Benzo[a]pyrene-2,3-diol glucuronoside: symbol CN0013
- Benzo[a]pyrene-4,5-diol glucuronoside: symbol CN0014
- Benzo[a]pyrene-9,10-diol glucuronoside: symbol CN0015
- Dibenzo[a,l]pyrene: symbol CN0016
- Dibenzo[a,l]pyrene-11,12-epoxide: symbol CN0017
- Dibenzo[a,l]pyrene-11,12-diol: symbol CN0018
- Dibenzo[a,l]pyrene-11,12-diol-13,14-epoxide: symbol CN0019
- 7,12-Dimethylbenz[a]anthracene: symbol CN0020
- 7,12-Dimethylbenz[a]anthracene-3,4-oxide: symbol CN0021
- 7,12-Dimethylbenz[a]anthracene-3,4-diol: symbol CN0022
- 7,12-Dimethylbenz[a]anthracene-3,4-diol-1,2-epoxide: symbol CN0023
- (GlcNAc)2 (Man)3 (PP-Dol)1: symbol G00005
- (Glc)3 (GlcNAc)2 (Man)9 (PP-Dol)1: symbol G00008
- (Glc)3 (GlcNAc)2 (Man)9 (Asn)1: symbol G00009
- (Glc)1 (GlcNAc)2 (Man)9 (Asn)1: symbol G00010
- (GlcNAc)2 (Man)9 (Asn)1: symbol G00011
- (GlcNAc)2 (Man)5 (Asn)1: symbol G00012
- (GlcNAc)3 (Man)5 (Asn)1: symbol G00013
- (GlcNAc)3 (Man)3 (Asn)1: symbol G00014
- (GlcNAc)4 (Man)3 (Asn)1: symbol G00015
- (GlcNAc)4 (LFuc)1 (Man)3 (Asn)1: symbol G00016
- (Gal)2 (GlcNAc)4 (LFuc)1 (Man)3 (Asn)1: symbol G00017
- (Gal)2 (GlcNAc)4 (LFuc)1 (Man)3 (Neu5Ac)2 (Asn)1: symbol G00018
- (GlcNAc)5 (Man)3 (Asn)1: symbol G00019
- (GlcNAc)5 (Man)3 (Asn)1: symbol G00020
- (GlcNAc)6 (Man)3 (Asn)1: symbol G00021
- (GlcNAc)7 (Man)3 (Asn)1: symbol G00022
- (GalNAc)1 (Ser/Thr)1: symbol G00023
- (Gal)1 (GalNAc)1 (Neu5Ac)2 (Ser/Thr)1: symbol G00027
- (GalNAc)1 (GlcNAc)1 (Ser/Thr)1: symbol G00031
- (GalNAc)1 (Neu5Ac)1 (Ser/Thr)1: symbol G00035
- (Gal)3 (Glc)1 (GlcNAc)1 (Cer)1: symbol G00038
- (Gal)3 (Glc)1 (GlcNAc)1 (LFuc)2 (Cer)1: symbol G00040
- (Gal)2 (GalNAc)1 (Glc)1 (GlcNAc)1 (LFuc)1 (Cer)1: symbol G00042
- (Gal)2 (GalNAc)1 (Glc)1 (GlcNAc)1 (LFuc)2 (Cer)1: symbol G00043
- (Gal)2 (Glc)1 (GlcNAc)1 (LFuc)2 (Cer)1: symbol G00045
- (Gal)2 (Glc)1 (GlcNAc)1 (LFuc)1 (Cer)1: symbol G00046
- (Gal)2 (Glc)1 (GlcNAc)1 (Neu5Ac)1 (Cer)1: symbol G00047
- (Gal)2 (Glc)1 (GlcNAc)1 (LFuc)1 (Neu5Ac)1 (Cer)1: symbol G00048
- (Gal)3 (Glc)1 (GlcNAc)1 (Cer)1: symbol G00051
- (Gal)3 (Glc)1 (GlcNAc)1 (LFuc)1 (Cer)1: symbol G00052
- (Gal)2 (Glc)1 (GlcNAc)1 (LFuc)1 (Cer)1: symbol G00055
- (Gal)2 (Glc)1 (GlcNAc)1 (LFuc)2 (Cer)1: symbol G00056
- (Gal)3 (GalNAc)1 (Glc)1 (GlcNAc)1 (LFuc)1 (Cer)1: symbol G00057
- (Gal)3 (GalNAc)1 (Glc)1 (GlcNAc)1 (LFuc)2 (Cer)1: symbol G00058
- (Gal)3 (GalNAc)2 (Glc)1 (GlcNAc)1 (LFuc)2 (Cer)1: symbol G00059
- (Gal)2 (Glc)1 (GlcNAc)1 (LFuc)1 (Cer)1: symbol G00060
- (Gal)2 (Glc)1 (GlcNAc)1 (Neu5Ac)1 (Cer)1: symbol G00061
- (Gal)2 (Glc)1 (GlcNAc)1 (LFuc)1 (Neu5Ac)1 (Cer)1: symbol G00063
- (Gal)2 (Glc)1 (GlcNAc)1 (Neu5Ac)2 (Cer)1: symbol G00064
- (Gal)3 (Glc)1 (GlcNAc)2 (Cer)1: symbol G00067
- (Gal)3 (Glc)1 (GlcNAc)3 (Cer)1: symbol G00068
- (Gal)4 (Glc)1 (GlcNAc)3 (Cer)1: symbol G00069
- (Gal)3 (Glc)1 (GlcNAc)2 (LFuc)1 (Cer)1: symbol G00071
- (Gal)3 (GalNAc)1 (Glc)1 (GlcNAc)2 (LFuc)1 (Cer)1: symbol G00072
- (Gal)4 (GalNAc)1 (Glc)1 (GlcNAc)2 (LFuc)1 (Cer)1: symbol G00073
- (Gal)4 (GalNAc)1 (Glc)1 (GlcNAc)2 (LFuc)2 (Cer)1: symbol G00074
- (Gal)4 (GalNAc)2 (Glc)1 (GlcNAc)2 (LFuc)2 (Cer)1: symbol G00075
- (Gal)3 (Glc)1 (GlcNAc)2 (LFuc)1 (Cer)1: symbol G00076
- (Gal)3 (Glc)1 (GlcNAc)3 (Cer)1: symbol G00077
- (Gal)4 (Glc)1 (GlcNAc)3 (Cer)1: symbol G00078
- (Gal)4 (Glc)1 (GlcNAc)3 (LFuc)2 (Cer)1: symbol G00079
- (Gal)3 (Glc)1 (GlcNAc)2 (LFuc)2 (Cer)1: symbol G00081
- (Gal)3 (Glc)1 (GlcNAc)2 (LFuc)3 (Cer)1: symbol G00082
- (Gal)4 (Glc)1 (GlcNAc)2 (LFuc)1 (Cer)1: symbol G00083
- (Gal)4 (Glc)1 (GlcNAc)3 (LFuc)1 (Cer)1: symbol G00084
- (Gal)4 (Glc)1 (GlcNAc)3 (LFuc)2 (Cer)1: symbol G00085
- (Gal)4 (Glc)1 (GlcNAc)3 (LFuc)3 (Cer)1: symbol G00086
- (Gal)3 (Glc)1 (GlcNAc)2 (Neu5Ac)1 (Cer)1: symbol G00087
- (Gal)3 (Glc)1 (GlcNAc)2 (Neu5Ac)1 (Cer)1: symbol G00088
- (Gal)3 (Glc)1 (GlcNAc)2 (LFuc)1 (Cer)1: symbol G00089
- (Gal)3 (Glc)1 (GlcNAc)2 (LFuc)2 (Cer)1: symbol G00090
- (Gal)3 (Glc)1 (GlcNAc)2 (LFuc)1 (Neu5Ac)1 (Cer)1: symbol G00091
- (Gal)3 (GalNAc)1 (Glc)1 (Cer)1: symbol G00097
- (Gal)3 (GalNAc)1 (Glc)1 (Neu5Ac)1 (Cer)1: symbol G00098
- (Gal)3 (GalNAc)1 (Glc)1 (LFuc)1 (Cer)1: symbol G00099
- (Gal)3 (GalNAc)1 (Glc)1 (GlcNAc)1 (Cer)1: symbol G00102
- (Gal)4 (GalNAc)1 (Glc)1 (GlcNAc)1 (Cer)1: symbol G00103
- (Gal)4 (GalNAc)1 (Glc)1 (GlcNAc)1 (LFuc)1 (Cer)1: symbol G00104
- (Gal)1 (GalNAc)1 (Glc)1 (Neu5Ac)3 (Cer)1: symbol G00119
- (Gal)2 (GalNAc)1 (Glc)1 (Neu5Ac)3 (Cer)1: symbol G00120
- (Gal)2 (GalNAc)1 (Glc)1 (Neu5Ac)4 (Cer)1: symbol G00121
- (Gal)2 (GalNAc)1 (Glc)1 (Neu5Ac)5 (Cer)1: symbol G00122
- (Gal)2 (GalNAc)1 (Glc)1 (Neu5Ac)1 (Cer)1: symbol G00125
- (Gal)2 (GalNAc)1 (Glc)1 (Neu5Ac)2 (Cer)1: symbol G00126
- (Gal)2 (GalNAc)1 (Glc)1 (Neu5Ac)2 (Cer)1: symbol G00127
- (Gal)2 (GalNAc)1 (Glc)1 (Neu5Ac)3 (Cer)1: symbol G00128
- (Gal)2 (GalNAc)1 (Glc)1 (Neu5Ac)4 (Cer)1: symbol G00129
- (GlcN)1 (Ino(acyl)-P)1 (Man)4 (EtN)1 (P)1: symbol G00140
- (GlcN)1 (Ino(acyl)-P)1 (Man)4 (EtN)2 (P)2: symbol G00141
- (GlcNAc)1 (Ino-P)1: symbol G00143
- (GlcN)1 (Ino-P)1: symbol G00144
- (GlcN)1 (Ino(acyl)-P)1: symbol G00145
- (GlcN)1 (Ino(acyl)-P)1 (Man)1: symbol G00146
- (GlcN)1 (Ino(acyl)-P)1 (Man)1 (EtN)1 (P)1: symbol G00147
- (GlcN)1 (Ino(acyl)-P)1 (Man)2 (EtN)1 (P)1: symbol G00148
- (GlcN)1 (Ino(acyl)-P)1 (Man)3 (EtN)1 (P)1: symbol G00149
- (GlcN)1 (Ino(acyl)-P)1 (Man)4 (EtN)3 (P)3: symbol G00151
- (Gal)1 (Xyl)1 (Ser)1: symbol G00155